MNXR190319: phytoene desaturase (3,4-didehydrolycopene-forming)

Reaction: 5 AH2 (MNXM1105763) + all-trans-3,4-didehydrolycopene (MNXM2500) = 15-cis-phytoene (MNXM1370262) + 5 A (MNXM35)
Not balanced or not checked.
Compounds:
- AH2 (MNXM1105763; chebi:17499), H4*, charge 0, SMILES [H][*]([H])([H])[H]
- all-trans-3,4-didehydrolycopene (MNXM2500; chebi:62474), C40H54, charge 0, SMILES CC(C)=C/C=C/C(C)=C/C=C/C(C)=C/C=C/C(C)=C/C=C/C=C(C)/C=C/C=C(C)/C=C/C=C(\C)CCC=C(C)C
- 15-cis-phytoene (MNXM1370262; chebi:27787), C40H64, charge 0, SMILES CC(C)=CCC/C(C)=C/CC/C(C)=C/CC/C(C)=C/C=C\C=C(/C)CC/C=C(\C)CC/C=C(\C)CCC=C(C)C
- A (MNXM35; chebi:13193), H4*, charge 0, SMILES [H][*]([H])([H])[H]
EC numbers: 1.3.99.30 (phytoene desaturase (3,4-didehydrolycopene-forming))

The same reaction in each source database:
- Rhea 30975: 15-cis-phytoene + 5 A = all-trans-3,4-didehydrolycopene + 5 AH2
